A human disease entry

[Pathogens]
* Treponema carateum

[Drugs]
* Penicillin G benzathine
* Penicillin G procaine

Name of this disease: Pinta
KEGG disease H01530
Also called: Mal del pinto; Carate
Category: Bacterial infectious disease

Treponemal infections occurring in humans comprise venereal syphilis and the non-venereal endemic treponematoses. The non-venereal endemic treponematoses are yaws, pinta, and endemic syphilis. Pinta, also known as mal del pinto or carate, is the most benign of the endemic treponematoses since it affects only the skin. This mild disease is characterized solely by alterations in skin color. Pinta is still prevalent in remote rural regions in tropical Central and South America.

[Classification]
* Human diseases in ICD-11 classification > 01 Certain infectious or parasitic diseases > Other bacterial diseases > 1C1E  Pinta
* Genome-based classification of infectious diseases > Bacterial infections > Infections caused by spirochaetes

[Comment]
* See also H01318 Yaws and H01531 Bejel.

[Cross-references]
* ICD-11: 1C1E
* MeSH: D010874

[References]
* Engelkens HJ et al. Nonvenereal treponematoses in tropical countries. Clin Dermatol 17:143-52; discussion 105-6 (1999) doi:10.1016/S0738-081X(99)00007-3
* Stamm LV. Pinta: Latin America's Forgotten Disease? Am J Trop Med Hyg 93:901-3 (2015) doi:10.4269/ajtmh.15-0329
* Antal GM et al. The endemic treponematoses. Microbes Infect 4:83-94 (2002) PMID:11825779 [pathogen]
